Caption: Francisella is recognized on the host cell surface by TLR2. The signal is transmitted through the adaptor protein MyD88. Subsequently MAPKs, PI3K and Akt are activated, which leads to enhanced NFκB activity, inflammatory cytokine production, and effective host response. SHIP negatively regulates the activation of Akt to prevent effective host response. During Francisella infection miR-155 is induced through the TLR signaling pathway, PI3K/Akt, ERK, JNK, and NFκB. MiR-155 induction in turn down-regulates SHIP to promote the activation of the PI3K/Akt pathway and inflammatory cytokine production. The highly virulent F. tularensis suppresses or subverts the induction of miR-155 in human monocytes, while the relatively avirulent F. novicida does not.
Paper: MiR-155 Induction by F. novicida but Not the Virulent F. tularensis Results in SHIP Down-Regulation and Enhanced Pro-Inflammatory Cytokine Response. Thomas J. Cremer, et al. PLoS One. 2009;4(12):e8508. PMC2794384, F7
Pathway figure: SHIP Down-Regulation and Enhanced Pro-Inflammatory Cytokine Response
